Mapa metabólico (PW064753)

Organism: Homo sapiens
Category: Metabolic

Proteins:
5'-nucleotidase (NT5E, P21589); Atrial natriuretic peptide receptor 1 (NPR1, P16066)

Compounds and other labels in the diagram:
1-Methylhistidine; 	 3,5,7,9,11,13,15-Heptaoxo-hexadecanoyl-[acp];  4-methyl-5-(2-phosphonooxyethyl)thiazole; 6-Methylcoumarin;  a [histone]-L-lysine; ATP-dependent DNA helicase; DNA-directed RNA polymerase omega protein;  fused chorismate mutase T/prephenate dehydrogenase; global sRNA chaperone; HF-I, host factor for RNA phage Q β replication; Uric acid